PWRN2 (Homo sapiens): relations recorded in Comparative Toxicogenomics Database

PWRN2 is affected by cyclosporin A [PMID 27989131].